Reaction: NADP+ + NH3 + IMP <-> H+ + NADPH + GMP (SABIO-RK)

Leishmania donovani: GMP reductase (EC 1.7.1.7), GMPR (E9BDA8). Source: Guanosine 5'-monophosphate reductase from Leishmania donovani. A possible chemotherapeutic target (PMID 7159467).
  NADPH + GMP + H+ => NADP+ + NH3 + IMP; tissue promastigote; pH 6.9, 37 °C; concentration(GMP) 0 to 4e-05 M, concentration(unknown compound) 0 to 0.0001167 katal l^-1, concentration(NADPH) 0.0019 M, Km(GMP) 2.12e-05 ± 7.8e-06 M, Vmax 5.317e-06 ± 1.017e-06 mol s^-1 katal^-1
  H+ + GMP + NADPH => NH3 + IMP + NADP+; tissue promastigote; activated by GTP; rate law Activation; pH 6.9, 37 °C; concentration(GMP) 2e-05 M, concentration(NADPH) 0.0019 M, Activation constant(GTP) 8e-06 M, concentration(unknown compound) 0 to 0.0001167 katal l^-1
  NADPH + H+ + GMP => IMP + NADP+ + NH3; tissue promastigote; activated by Xanthosine; rate law Activation; pH 6.9, 37 °C; concentration(GMP) 2e-05 M, concentration(unknown compound) 0 to 0.0001167 katal l^-1, concentration(NADPH) 0.0019 M, Activation constant(Xanthosine) 0.0008 M
  GMP + NADPH + H+ => IMP + NH3 + NADP+; tissue promastigote; activated by GTP; pH 6.9, 37 °C; concentration(GTP) 0.0001 M, Km(GMP) 2.01e-05 ± 3.4e-06 M, concentration(GMP) 5e-06 to 3.5e-05 M, Vmax 3.6e-05 ± 3e-06 mol s^-1 katal^-1, concentration(unknown compound) 0 to 0.0001167 katal l^-1, concentration(NADPH) 0.0019 M
  GMP + NADPH + H+ => NH3 + IMP + NADP+; tissue promastigote; inhibited by XMP; rate law Competitive inhibition; pH 6.9, 37 °C; concentration(GMP) 2e-05 M, concentration(NADPH) 0.0019 M, concentration(unknown compound) 0 to 0.0001167 katal l^-1, Ki(XMP) 1.4e-05 M
  GMP + NADPH + H+ => NH3 + IMP + NADP+; tissue promastigote; inhibited by Thio-XMP; rate law Competitive inhibition; pH 6.9, 37 °C; concentration(NADPH) 0.0019 M, concentration(GMP) 2e-05 M, concentration(unknown compound) 0 to 0.0001167 katal l^-1, Ki(Thio-XMP) 6.2e-05 M
  GMP + NADPH + H+ => NH3 + NADP+ + IMP; tissue promastigote; rate law Competitive product inhibition; pH 6.9, 37 °C; Ki(IMP) 1.4e-05 M, concentration(GMP) 2e-05 M, concentration(unknown compound) 0 to 0.0001167 katal l^-1, concentration(IMP) 0 to 0.0001 M, concentration(NADPH) 0.0019 M
  NADPH + H+ + GMP => NADP+ + NH3 + IMP; tissue promastigote; inhibited by Thioinosine 5-phosphate; rate law Competitive inhibition; pH 6.9, 37 °C; concentration(GMP) 2e-05 M, Ki(Thioinosine 5-phosphate) 3.7e-05 M, concentration(NADPH) 0.0019 M, concentration(unknown compound) 0 to 0.0001167 katal l^-1
  GMP + NADPH + H+ => NH3 + NADP+ + IMP; tissue promastigote; inhibited by Methylthio-IMP; rate law Competitive inhibition; pH 6.9, 37 °C; concentration(NADPH) 0.0019 M, concentration(GMP) 2e-05 M, concentration(unknown compound) 0 to 0.0001167 katal l^-1, Ki(Methylthio-IMP) 8.5e-05 M
  H+ + NADPH + GMP => NH3 + NADP+ + IMP; tissue promastigote; inhibited by Thio-GMP; rate law Competitive inhibition; pH 6.9, 37 °C; concentration(GMP) 2e-05 M, Ki(Thio-GMP) 1.7e-05 M, concentration(unknown compound) 0 to 0.0001167 katal l^-1, concentration(NADPH) 0.0019 M
  NADPH + GMP + H+ => NADP+ + NH3 + IMP; tissue promastigote; inhibited by dGMP; rate law Competitive inhibition; pH 6.9, 37 °C; concentration(unknown compound) 0 to 0.0001167 katal l^-1, concentration(GMP) 2e-05 M, Ki(dGMP) 0.0013 M, concentration(NADPH) 0.0019 M
  GMP + NADPH + H+ => NH3 + NADP+ + IMP; tissue promastigote; inhibited by Ara-GMP; rate law Competitive inhibition; pH 6.9, 37 °C; Ki(Ara-GMP) 0.000155 M, concentration(GMP) 2e-05 M, concentration(NADPH) 0.0019 M, concentration(unknown compound) 0 to 0.0001167 katal l^-1
  NADPH + H+ + GMP => NADP+ + NH3 + IMP; tissue promastigote; inhibited by Oxipurinol 1-ribonucleoside monophosphate; rate law Competitive inhibition; pH 6.9, 37 °C; concentration(unknown compound) 0 to 0.0001167 katal l^-1, concentration(NADPH) 0.0019 M, Ki(Oxipurinol 1-ribonucleoside monophosphate) 5.7e-05 M, concentration(GMP) 2e-05 M
  H+ + NADPH + GMP => NH3 + NADP+ + IMP; tissue promastigote; inhibited by Allopurinol 1-ribonucleoside monophosphate; rate law Competitive inhibition; pH 6.9, 37 °C; concentration(NADPH) 0.0019 M, Ki(Allopurinol 1-ribonucleoside monophosphate) 3.7e-05 M, concentration(GMP) 2e-05 M, concentration(unknown compound) 0 to 0.0001167 katal l^-1
  H+ + NADPH + GMP => NH3 + IMP + NADP+; tissue promastigote; inhibited by Thiopurinol 1-ribonucleoside monophosphate; rate law Competitive inhibition; pH 6.9, 37 °C; concentration(GMP) 2e-05 M, concentration(unknown compound) 0 to 0.0001167 katal l^-1, concentration(NADPH) 0.0019 M, Ki(Thiopurinol 1-ribonucleoside monophosphate) 3.4e-05 M
  NADPH + H+ + GMP => NH3 + IMP + NADP+; tissue promastigote; inhibited by 8-Aza-XMP; rate law Competitive inhibition; pH 6.9, 37 °C; Ki(8-Aza-XMP) 9.3e-06 M, concentration(NADPH) 0.0019 M, concentration(unknown compound) 0 to 0.0001167 katal l^-1, concentration(GMP) 2e-05 M
  H+ + NADPH + GMP => IMP + NH3 + NADP+; tissue promastigote; inhibited by 8-Aza-IMP; rate law Competitive inhibition; pH 6.9, 37 °C; Ki(8-Aza-IMP) 9.2e-06 M, concentration(unknown compound) 0 to 0.0001167 katal l^-1, concentration(GMP) 2e-05 M, concentration(NADPH) 0.0019 M
  H+ + GMP + NADPH => NADP+ + IMP + NH3; tissue promastigote; inhibited by UMP; rate law Competitive inhibition; pH 6.9, 37 °C; concentration(NADPH) 0.0019 M, concentration(GMP) 2e-05 M, concentration(unknown compound) 0 to 0.0001167 katal l^-1, Ki(UMP) 1.3e-05 M
  H+ + NADPH + GMP => NH3 + IMP + NADP+; tissue promastigote; inhibited by 6-Aza-UMP; rate law Competitive inhibition; pH 6.9, 37 °C; concentration(NADPH) 0.0019 M, concentration(unknown compound) 0 to 0.0001167 katal l^-1, concentration(GMP) 2e-05 M, Ki(6-Aza-UMP) 8e-06 M
  GMP + NADPH + H+ => NH3 + NADP+ + IMP; tissue promastigote; activated by GTP; inhibited by Allopurinol 1-ribonucleoside monophosphate; rate law Activation; pH 6.9, 37 °C; concentration(unknown compound) 0 to 0.0001167 katal l^-1, Activation constant(GTP) 2.5e-05 M, concentration(Allopurinol 1-ribonucleoside monophosphate) 0.00015 M, concentration(GMP) 2e-05 M, concentration(NADPH) 0.0019 M
  GMP + H+ + NADPH => IMP + NH3 + NADP+; tissue promastigote; activated by GTP; inhibited by Allopurinol 1-ribonucleoside monophosphate; rate law Competitive inhibition; pH 6.9, 37 °C; concentration(unknown compound) 0 to 0.0001167 katal l^-1, concentration(GMP) 2e-05 M, Ki(Allopurinol 1-ribonucleoside monophosphate) 0.000625 M, concentration(GTP) 0.0001 M, concentration(NADPH) 0.0019 M
  NADPH + H+ + GMP => NH3 + NADP+ + IMP; tissue promastigote; activated by GTP; inhibited by Thiopurinol 1-ribonucleoside monophosphate; rate law Competitive inhibition; pH 6.9, 37 °C; concentration(GMP) 2e-05 M, concentration(NADPH) 0.0019 M, Ki(Thiopurinol 1-ribonucleoside monophosphate) 0.00025 M, concentration(unknown compound) 0 to 0.0001167 katal l^-1, concentration(GTP) 0.0001 M